Reaction: (E)-3-(indol-3-yl)acryloyl-CoA + Ferrocenium hexafluorophosphate = Ferricenium hexafluorophosphate + 3-Indolepropionyl-CoA
Not balanced or not checked.
Compounds:
- (E)-3-(indol-3-yl)acryloyl-CoA (MNXM1100382; chebi:143009), C32H39N8O17P3S, charge -4, SMILES CC(C)(COP(=O)([O-])OP(=O)([O-])OC[C@H]1O[C@@H](N2C=NC3=C2N=CN=C3N)[C@H](O)[C@@H]1OP(=O)([O-])[O-])[C@@H](O)C(=O)NCCC(=O)NCCSC(=O)/C=C/C1=CNC2=C1C=CC=C2
- Ferrocenium hexafluorophosphate (MNXM162428; sabiorkM:20754)
- Ferricenium hexafluorophosphate (MNXM162427; sabiorkM:20753), C10H10Fe, charge 1, SMILES C1=C[CH-]C=C1.C1=C[CH-]C=C1.[Fe+3]
- 3-Indolepropionyl-CoA (MNXM163669; sabiorkM:18782), C32H45N8O17P3S, charge 0, SMILES CC(C)(COP(=O)(O)OP(=O)(O)OC[C@H]1O[C@@H](N2C=NC3=C(N)N=CN=C32)[C@H](O)[C@@H]1OP(=O)(O)O)[C@@H](O)C(O)=NCCC(O)=NCCSC(=O)CCC1=CNC2=CC=CC=C12

The same reaction in each source database:
- SABIO-RK: 3-Indolepropionyl-CoA + Ferricenium hexafluorophosphate = Ferrocenium hexafluorophosphate + Indoleacryloyl-CoA

Names: medium-chain acyl-CoA dehydrogenase
EC numbers: 1.3.8.7 (medium-chain acyl-CoA dehydrogenase)
Source identifiers: SABIO-RK 6723
MetaNetX MNXR132903
